Organism: Mycobacterium ulcerans (strain Agy99)

Sub-pathway: alpha-ribazole from 5,6-dimethylbenzimidazole
Step 1 of 2: Nicotinate-nucleotide--dimethylbenzimidazole phosphoribosyltransferase, gene cobT (MUL_3565), UniProt A0PTP2, EC 2.4.2.21
  5,6-dimethylbenzimidazole + nicotinate beta-D-ribonucleotide = alpha-ribazole 5'-phosphate + nicotinate + H(+) [RHEA:11196]
  Function: Catalyzes the synthesis of alpha-ribazole-5'-phosphate from nicotinate mononucleotide (NAMN) and 5,6-dimethylbenzimidazole (DMB).
  Evidence for the pathway: by sequence model

Pathway: alpha-ribazole biosynthesis (nucleoside biosynthesis) in Mycobacterium ulcerans (strain Agy99).
